Organism: Rattus norvegicus
Source: Phospho.ELM

Substrates and sites (1):
- Ppp1r1a (protein phosphatase 1, regulatory (inhibitor) subunit 1A): S6 MEPDNSPRKIQFTVPL; PMID 17400554

Kinase or kinase group: CDK5 (cyclin-dependent kinase 5)
